3,7-bis(2-carboxyethyl)-2,8,12,17-tetramethyl-13,18-divinylbilin-1,19(21H,24H)-dione (cpd33776) in ModelSEED biochemistry

formula C33H32N4O6, charge -2, mass 580.639; SMILES C=CC1=C(C)/C(=C/c2[nH]c(/C=C3N=C(/C=C4\NC(=O)C(C)=C4CCC(=O)[O-])C(CCC(=O)[O-])=C\3C)c(C)c2C=C)NC1=O; InChIKey TXGRNAAVTFLEFF-IONLHYSMSA-L

Synonyms: biliverdin IX-beta; biliverdin beta; biliverdin-IX beta

MetaCyc CPD-19713; ChEBI 136509

Formed in:
- 3 O2 + Heme + 2 H+ + 3 Donor-H2 <=> 3 H2O + CO + Fe+2 + 3 Acceptor + 3,7-bis(2-carboxyethyl)-2,8,12,17-tetramethyl-13,18-divinylbilin-1,19(21H,24H)-dione (rxn43374, EC 1.14.99.58)
- NAD-P-OR-NOP + 1,10,19,22,23,24-hexahydro-2,8,12,17-tetramethyl-1,19-dioxo-13,18-divinylbiline-3,7-dipropanoate <=> H+ + NADH-P-OR-NOP + 3,7-bis(2-carboxyethyl)-2,8,12,17-tetramethyl-13,18-divinylbilin-1,19(21H,24H)-dione (rxn46785)
- 3 O2 + Heme + 9 H+ + 3 Donor-H2 <=> 3 H2O + CO + Fe+2 + 3 Sulfur-Acceptors + 3,7-bis(2-carboxyethyl)-2,8,12,17-tetramethyl-13,18-divinylbilin-1,19(21H,24H)-dione (rxn53285)